Reaction class: C1c-C2c:*-*:C1y+C6a+X-C2b+C6a+X; C1y-C2b:O7x-*:C1c+C2y-C2c+C2c; O7x-O6a:C1y-*:C7x-C6a
KEGG reaction class RC02464 (atom-type changes at the reaction centre, the different atoms and the matched atoms)

Substrate-product pairs:
- 3,5-Dichloro-2-methylmuconate / 3,5-Dichloro-2-methylmuconolactone

Reactions:
- 3,5-Dichloro-2-methylmuconate <=> 3,5-Dichloro-2-methylmuconolactone (R09215)

Pathways:
- Toluene degradation (rn00623)
- Microbial metabolism in diverse environments (rn01120)

Orthologs:
- chloromuconate cycloisomerase [EC:5.5.1.7] (K01860)
